One subsystem of OptFlux repository model AraGEM, a genome-scale metabolic model of Arabidopsis thaliana: 1 reaction.

1. Bc28
   Sinapyl alcohol_c [cytosol] -> Sinapyl alcohol_biomass [biomass]

Subsystem: Sinapyl alcohol drain